The flow of glucose carbons in the presence of added fructose in adipocytes
Fructose Alters Intermediary Metabolism of Glucose in Human Adipocytes and Diverts Glucose to Serine Oxidation in the One–Carbon Cycle Energy Producing Pathway. Vijayalakshmi Varma, et al. Metabolites. 2015 Jun;5(2):364-385. PMC4495377, F5

Schematic of the flow of glucose carbons in the presence of added fructose in adipocytes. The red arrows indicate pathways with increased flow of glucose carbons and the green arrows indicate pathways where the flow of glucose carbons are decreased or not significantly altered. PC, pyruvate carboxylase; PDH, pyruvate Dehydrogenase; OAA, oxaloacetate; THF, tetrahydrofolate; SHMT2, serine hydroxymethyltransferase (mitochondria); CH2-THF, Methyltetrahydrofolate; CH+-THF, 5, 10-methenyl THF; MTHFD2L, methylenetetrahydrofolate dehydrogenase (NADP, mitochondria); MTHFD2, methylenetetrahydrofolate dehydrogenase (NAD) methenyl tetrahydrofolate cyclohydrolase (mitochondria); CHO-THF, 10-formyl THF; MTHFD1L, formyltetrahydrofolate synthetase (mitochondria); MFT, mitochondrial folate transporter (SLC25A32); FOR, formate; MTHFD1, methylenetetrahydrofolate dehydrogenase (NADP) methenyl tetrahydrofolate cyclohydrolase, formyltetrahydrofolate synthetase (cytosol); MTHFD1L, formyltetrahydrofolate synthetase (mitochondria); SHMT1, serine hydroxymethyltransferase (cytosol); NNT, nicotinamide nucleotide transhydrogenase. P-(Glycine cleavage system protein P (glycine dehydrogenase (decarboxylating)); L—Glycine cleavage system protein L (dihydrolipoamide dehydrogenase); T—Glycine cleavage system protein (aminomethyltransferase). The SOGC pathway portion in the figure has been adapted from []. This figure does not reflect equilibrium or steady state distributions. It only shows glucose flux relationships by surrogates based on isotopic labeling.

Possible Homo sapiens genes, matched automatically to the figure's text: MTHFD1, SHMT2, MTHFD2, MTHFD2L, NNT
